kcnj12b (ZFIN:ZDB-GENE-091118-79)
Organism: Danio rerio
Type: Gene Ontology causal activity model

Annotated activities:
- kcnj12b has inward rectifier potassium channel activity [direct assay: PMID 25991088]